Cisplatin (part 13 of 34)
Homo sapiens, Comparative Toxicogenomics Database, MeSH D002945

- [Cisplatin co-treated with jinfukang] results in increased expression of H2BC11 mRNA (PMID 27392435)
- [Cisplatin co-treated with jinfukang] results in decreased expression of H2BC15 mRNA (PMID 27392435)
- [Cisplatin co-treated with jinfukang] results in decreased expression of H2BC20P mRNA (PMID 27392435)
- [Cisplatin co-treated with jinfukang] results in decreased expression of H2BC4 mRNA (PMID 27392435)
- [Cisplatin co-treated with jinfukang] results in decreased expression of H2BC6 mRNA (PMID 27392435)
- [Cisplatin co-treated with jinfukang] results in decreased expression of H3-3B mRNA (PMID 27392435)
- [Cisplatin co-treated with jinfukang] results in decreased expression of H3C13 mRNA (PMID 27392435)
- [Cisplatin co-treated with jinfukang] results in decreased expression of H3C2 mRNA (PMID 27392435)
- [Cisplatin co-treated with jinfukang] results in increased expression of H3C4 mRNA (PMID 27392435)
- [Cisplatin co-treated with jinfukang] results in increased expression of H3C8 mRNA (PMID 27392435)
- [Cisplatin co-treated with jinfukang] results in decreased expression of H4C1 mRNA (PMID 27392435)
- [Cisplatin co-treated with jinfukang] results in decreased expression of H4C3 mRNA (PMID 27392435)
- Cisplatin inhibits the reaction [Piroxicam results in decreased expression of H4C3 mRNA] (PMID 21858171)
- [Cisplatin co-treated with jinfukang] results in decreased expression of H4C5 mRNA (PMID 27392435)
- [Cisplatin co-treated with jinfukang] results in decreased expression of H4C8 mRNA (PMID 27392435)
- [Cisplatin co-treated with jinfukang] results in increased expression of HACL1 mRNA (PMID 27392435)
- [Cisplatin co-treated with jinfukang] results in increased expression of HADH mRNA (PMID 27392435)
- [Cisplatin co-treated with jinfukang] results in increased expression of HAGH mRNA (PMID 27392435)
- [Cisplatin co-treated with jinfukang] results in increased expression of HAGLR mRNA (PMID 27392435)
- [Cisplatin co-treated with jinfukang] results in increased expression of HAP1 mRNA (PMID 27392435)
- [Cisplatin co-treated with jinfukang] results in decreased expression of HAR1B mRNA (PMID 27392435)
- [Cisplatin co-treated with jinfukang] results in decreased expression of HAS2 mRNA (PMID 27392435)
- [Cisplatin co-treated with jinfukang] results in decreased expression of HAS2-AS1 mRNA (PMID 27392435)
- [Cisplatin co-treated with jinfukang] results in decreased expression of HAUS2 mRNA (PMID 27392435)
- [Cisplatin co-treated with jinfukang] results in increased expression of HAUS4 mRNA (PMID 27392435)
- [Cisplatin co-treated with jinfukang] results in increased expression of HBQ1 mRNA (PMID 27392435)
- [Cisplatin co-treated with jinfukang] results in decreased expression of HCFC2 mRNA (PMID 27392435)
- [Cisplatin co-treated with jinfukang] results in increased expression of HCG25 mRNA (PMID 27392435)
- HDAC4 results in decreased susceptibility to Cisplatin (PMID 21571862)
- [HDAC4 results in increased activity of STAT1] which results in decreased susceptibility to Cisplatin (PMID 21571862)
- [Cisplatin co-treated with jinfukang] results in increased expression of HDAC5 mRNA (PMID 27392435)
- HDAC6 protein promotes the reaction [Cisplatin results in increased expression of SRSF2 protein] (PMID 21157427)
- HDAC6 protein results in decreased susceptibility to Cisplatin (PMID 34524571)
- Cisplatin promotes the reaction [jinfukang results in decreased expression of HDAC9 mRNA] (PMID 27392435)
- jinfukang promotes the reaction [Cisplatin results in decreased expression of HDAC9 mRNA] (PMID 27392435)
- [Cisplatin co-treated with jinfukang] results in increased expression of HDDC3 mRNA (PMID 27392435)
- [Cisplatin co-treated with jinfukang] results in increased expression of HDHD3 mRNA (PMID 27392435)
- [Cisplatin co-treated with jinfukang] results in decreased expression of HDX mRNA (PMID 27392435)
- [Cisplatin co-treated with jinfukang] results in decreased expression of HECW2 mRNA (PMID 27392435)
- [Cisplatin co-treated with jinfukang] results in increased expression of HEMK1 mRNA (PMID 27392435)
- [Cisplatin co-treated with jinfukang] results in increased expression of HENMT1 mRNA (PMID 27392435)
- Cisplatin affects the reaction [Piroxicam results in increased expression of HERC5 mRNA] (PMID 21858171)
- [Cisplatin co-treated with jinfukang] results in increased expression of HERC5 mRNA (PMID 27392435)
- Cisplatin promotes the reaction [jinfukang results in decreased expression of HES1 mRNA] (PMID 27392435)
- jinfukang promotes the reaction [Cisplatin results in decreased expression of HES1 mRNA] (PMID 27392435)
- MDM2 protein promotes the reaction [Cisplatin results in increased expression of HES1 protein] (PMID 32856486)
- NOTCH1 protein affects the reaction [MDM2 protein promotes the reaction [Cisplatin results in increased expression of HES1 protein]] (PMID 32856486)
- [Cisplatin co-treated with jinfukang] results in increased expression of HES2 mRNA (PMID 27392435)
- [Cisplatin co-treated with jinfukang] results in decreased expression of HES4 mRNA (PMID 27392435)
- [Cisplatin co-treated with jinfukang] results in increased expression of HES6 mRNA (PMID 27392435)
- [Cisplatin co-treated with jinfukang] results in increased expression of HEXIM2 mRNA (PMID 27392435)
- [Cisplatin co-treated with jinfukang] results in decreased expression of HEY1 mRNA (PMID 27392435)
- [Cisplatin co-treated with jinfukang] results in increased expression of HFE mRNA (PMID 27392435)
- [Cisplatin results in decreased susceptibility to Cisplatin] which results in increased expression of HGF mRNA (PMID 30871063)
- [Cisplatin co-treated with jinfukang] results in increased expression of HGSNAT mRNA (PMID 27392435)
- HHEX protein affects the susceptibility to Cisplatin (PMID 16217747)
- [Cisplatin co-treated with jinfukang] results in increased expression of HIBCH mRNA (PMID 27392435)
- [Cisplatin co-treated with jinfukang] results in increased expression of HIC1 mRNA (PMID 27392435)
- [Cisplatin co-treated with jinfukang] results in increased expression of HIC2 mRNA (PMID 27392435)
- Acetylcysteine inhibits the reaction [Cisplatin affects the localization of HIF1A protein] (PMID 17066447)
- Cisplatin inhibits the reaction [cobaltous chloride results in increased activity of HIF1A protein] (PMID 11090055)
- Cisplatin inhibits the reaction [Oxygen deficiency results in increased activity of HIF1A protein] (PMID 11090055)
- Cisplatin inhibits the reaction [Oxygen deficiency results in increased expression of HIF1A protein] (PMID 29690507)
- Cisplatin promotes the reaction [HIF1A protein binds to VEGFA promoter] (PMID 20935474)
- Cyclosporine inhibits the reaction [HIF1A protein results in decreased uptake of Cisplatin] (PMID 17066447)
- HIF1A affects the susceptibility to Cisplatin (PMID 21964646)
- HIF1A protein affects the susceptibility to Cisplatin (PMID 16532342)
- HIF1A protein results in decreased uptake of Cisplatin (PMID 17066447)
- Oxygen deficiency inhibits the reaction [Cisplatin results in decreased expression of HIF1A protein] (PMID 29690507)
- Topotecan inhibits the reaction [Cisplatin affects the localization of HIF1A protein] (PMID 20935474)
- Topotecan inhibits the reaction [Cisplatin promotes the reaction [HIF1A protein binds to VEGFA promoter]] (PMID 20935474)
- TP53 protein affects the reaction [Cisplatin inhibits the reaction [Oxygen deficiency results in increased expression of HIF1A protein]] (PMID 29690507)
- TP53 protein affects the reaction [Cisplatin results in increased degradation of HIF1A protein] (PMID 17498666)
- [Cisplatin co-treated with jinfukang] results in decreased expression of HIGD1B mRNA (PMID 27392435)
- [Cisplatin co-treated with jinfukang] results in increased expression of HILPDA mRNA (PMID 27392435)
- [Cisplatin co-treated with jinfukang] results in increased expression of HINT2 mRNA (PMID 27392435)
- [Cisplatin co-treated with jinfukang] results in increased expression of HIP1R mRNA (PMID 27392435)
- [Cisplatin co-treated with jinfukang] results in decreased expression of HIVEP1 mRNA (PMID 27392435)
- [Cisplatin co-treated with jinfukang] results in decreased expression of HIVEP2 mRNA (PMID 27392435)
- [Cisplatin co-treated with jinfukang] results in decreased expression of HIVEP3 mRNA (PMID 27392435)
- HK2 protein results in decreased susceptibility to Cisplatin (PMID 38224486)
- HLA-A protein affects the susceptibility to Cisplatin (PMID 16217747)
- [Piroxicam co-treated with Cisplatin] results in increased expression of HLA-A mRNA (PMID 21858171)
- [Piroxicam co-treated with Cisplatin] results in increased expression of HLA-C mRNA (PMID 21858171)
- [Cisplatin co-treated with jinfukang] results in increased expression of HLA-DMA mRNA (PMID 27392435)
- [Cisplatin co-treated with Panobinostat] affects the expression of HLA-DMA mRNA (PMID 21791302)
- [Cisplatin co-treated with jinfukang] results in increased expression of HLA-DMB mRNA (PMID 27392435)
- [Cisplatin co-treated with Panobinostat] affects the expression of HLA-DMB mRNA (PMID 21791302)
- [Cisplatin co-treated with Panobinostat] affects the expression of HLA-DPA1 mRNA (PMID 21791302)
- HLA-DPA3 protein affects the susceptibility to Cisplatin (PMID 16217747)
- [Cisplatin co-treated with Panobinostat] affects the expression of HLA-DRB5 mRNA (PMID 21791302)
- HLA-G protein affects the susceptibility to Cisplatin (PMID 16217747)
- [Piroxicam co-treated with Cisplatin] results in increased expression of HLA-G mRNA (PMID 21858171)
- [Cisplatin co-treated with jinfukang] results in decreased expression of HLF mRNA (PMID 27392435)
- Cisplatin promotes the reaction [jinfukang results in decreased expression of HLX mRNA] (PMID 27392435)
- jinfukang promotes the reaction [Cisplatin results in decreased expression of HLX mRNA] (PMID 27392435)
- HMCN1 mRNA results in increased susceptibility to Cisplatin (PMID 25199881)
- [Piroxicam co-treated with Cisplatin] results in increased expression of HMGA2 mRNA (PMID 21858171)
- N-(oxo-5,6-dihydrophenanthridin-2-yl)-N,N-dimethylacetamide hydrochloride inhibits the reaction [Cisplatin results in increased secretion of HMGB1 protein] (PMID 25806124)
- [Cisplatin results in decreased susceptibility to Cisplatin] which results in increased expression of HMGCR mRNA (PMID 30871063)
- Cisplatin promotes the reaction [Piroxicam results in decreased expression of HMGN3 mRNA] (PMID 21858171)
- HMGN5 protein results in decreased susceptibility to Cisplatin (PMID 28914995)
- [Cisplatin co-treated with jinfukang] results in decreased expression of HMMR mRNA (PMID 27392435)
- [Piroxicam co-treated with Cisplatin] results in increased expression of HMMR mRNA (PMID 21858171)
- [Cisplatin co-treated with hesperetin] results in increased expression of HMOX1 protein (PMID 31153982)
- [Cisplatin co-treated with jinfukang] results in increased expression of HMOX1 mRNA (PMID 27392435)
- Cisplatin promotes the reaction [Roflumilast results in increased expression of HMOX1 mRNA] (PMID 33757793)
- HMOX1 protein results in decreased susceptibility to Cisplatin (PMID 22490514)
- NFE2L2 protein affects the reaction [SRT1720 inhibits the reaction [Cisplatin results in decreased expression of HMOX1 mRNA]] (PMID 37497868)
- PPARGC1A protein affects the reaction [SRT1720 inhibits the reaction [Cisplatin results in decreased expression of HMOX1 mRNA]] (PMID 37497868)
- Roflumilast promotes the reaction [Cisplatin results in increased expression of HMOX1 mRNA] (PMID 33757793)
- SRT1720 inhibits the reaction [Cisplatin results in decreased expression of HMOX1 mRNA] (PMID 37497868)
- [Cisplatin co-treated with jinfukang] results in decreased expression of HNF4G mRNA (PMID 27392435)
- Cisplatin inhibits the reaction [Piroxicam results in decreased expression of HNRNPA3 mRNA] (PMID 21858171)
- [Cisplatin co-treated with Panobinostat] affects the expression of HNRNPCL1 mRNA (PMID 21791302)
- Cisplatin affects the reaction [Piroxicam results in decreased expression of HNRNPD mRNA] (PMID 21858171)
- [Cisplatin co-treated with jinfukang] results in decreased expression of HNRNPDL mRNA (PMID 27392435)
- [Cisplatin co-treated with jinfukang] results in decreased expression of HNRNPH1 mRNA (PMID 27392435)
- [Cisplatin co-treated with jinfukang] results in decreased expression of HNRNPH3 mRNA (PMID 27392435)
- [Piroxicam co-treated with Cisplatin] results in increased expression of HNRNPL mRNA (PMID 21858171)
- [Cisplatin co-treated with jinfukang] results in increased expression of HOGA1 mRNA (PMID 27392435)
- [Cisplatin co-treated with jinfukang] results in decreased expression of HOMER1 mRNA (PMID 27392435)
- HOTAIR results in decreased susceptibility to Cisplatin (PMID 21327457)
- [Cisplatin co-treated with jinfukang] results in decreased expression of HOTAIRM1 mRNA (PMID 27392435)
- [Cisplatin co-treated with jinfukang] results in increased expression of HOXA11-AS mRNA (PMID 27392435)
- [Cisplatin co-treated with jinfukang] results in decreased expression of HOXA2 mRNA (PMID 27392435)
- [Cisplatin co-treated with jinfukang] results in increased expression of HOXB13 mRNA (PMID 27392435)
- [Cisplatin co-treated with jinfukang] results in increased expression of HOXC5 mRNA (PMID 27392435)
- [Cisplatin co-treated with jinfukang] results in decreased expression of HOXC8 mRNA (PMID 27392435)
- [Cisplatin co-treated with jinfukang] results in decreased expression of HOXD10 mRNA (PMID 27392435)
- [Cisplatin co-treated with jinfukang] results in decreased expression of HOXD11 mRNA (PMID 27392435)
- HPCAL1 protein affects the susceptibility to Cisplatin (PMID 16217747)
- [Cisplatin co-treated with jinfukang] results in increased expression of HPGD mRNA (PMID 27392435)
- [Cisplatin co-treated with jinfukang] results in increased expression of HPN mRNA (PMID 27392435)
- [Cisplatin co-treated with jinfukang] results in increased expression of HPN-AS1 mRNA (PMID 27392435)
- [Cisplatin co-treated with jinfukang] results in increased expression of HPS6 mRNA (PMID 27392435)
- Cisplatin promotes the reaction [jinfukang results in increased expression of HRAS mRNA] (PMID 27392435)
- HRAS results in decreased susceptibility to Cisplatin (PMID 21849418)
- jinfukang promotes the reaction [Cisplatin results in increased expression of HRAS mRNA] (PMID 27392435)
- [Cisplatin co-treated with jinfukang] results in decreased expression of HRH1 mRNA (PMID 27392435)
- [Cisplatin co-treated with jinfukang] results in decreased expression of HRK mRNA (PMID 27392435)
- [Cisplatin co-treated with jinfukang] results in increased expression of HRNR mRNA (PMID 27392435)
- [Cisplatin co-treated with jinfukang] results in increased expression of HROB mRNA (PMID 27392435)
- Cisplatin affects the reaction [Piroxicam results in decreased expression of HS2ST1 mRNA] (PMID 21858171)
- [Cisplatin co-treated with jinfukang] results in increased expression of HS3ST6 mRNA (PMID 27392435)
- [Cisplatin co-treated with jinfukang] results in increased expression of HSD11B1L mRNA (PMID 27392435)
- [Piroxicam co-treated with Cisplatin] results in increased expression of HSD17B11 mRNA (PMID 21858171)
- [Cisplatin co-treated with jinfukang] results in increased expression of HSD17B14 mRNA (PMID 27392435)
- [Cisplatin co-treated with jinfukang] results in increased expression of HSD17B4 mRNA (PMID 27392435)
- [Cisplatin co-treated with jinfukang] results in increased expression of HSD17B6 mRNA (PMID 27392435)
- [Cisplatin co-treated with jinfukang] results in increased expression of HSD17B7 mRNA (PMID 27392435)
- [Cisplatin co-treated with jinfukang] results in increased expression of HSD17B8 mRNA (PMID 27392435)
- HSD17B8 protein affects the susceptibility to Cisplatin (PMID 16217747)
- [Cisplatin co-treated with jinfukang] results in increased expression of HSDL2 mRNA (PMID 27392435)
- [Cisplatin co-treated with jinfukang] results in increased expression of HSF4 mRNA (PMID 27392435)
- [Cisplatin results in decreased susceptibility to Cisplatin] which results in increased expression of HSP90AA1 mRNA (PMID 30871063)
- [Cisplatin co-treated with jinfukang] results in increased expression of HSPA12A mRNA (PMID 27392435)
- Cisplatin inhibits the reaction [Piroxicam results in increased expression of HSPA14 mRNA] (PMID 21858171)
- Cisplatin affects the reaction [Piroxicam results in decreased expression of HSPA1A mRNA] (PMID 21858171)
- [Cisplatin co-treated with jinfukang] results in increased expression of HSPA1A mRNA (PMID 27392435)
- [Cisplatin co-treated with jinfukang] results in increased expression of HSPA1B mRNA (PMID 27392435)
- Cisplatin promotes the reaction [Piroxicam results in decreased expression of HSPA1B mRNA] (PMID 21858171)
- [Cisplatin co-treated with jinfukang] results in increased expression of HSPA2 mRNA (PMID 27392435)
- [Piroxicam co-treated with Cisplatin] results in increased expression of HSPA4L mRNA (PMID 21858171)
- [Cisplatin co-treated with Quercetin] results in increased expression of HSPA5 mRNA (PMID 27514524)
- [Cisplatin results in decreased susceptibility to Cisplatin] which results in increased expression of HSPA5 mRNA (PMID 30871063)
- HSPA5 protein affects the reaction [Cisplatin results in increased cleavage of PARP1 protein] (PMID 27234046)
- [Cisplatin co-treated with jinfukang] results in increased expression of HSPA6 mRNA (PMID 27392435)
- [Cisplatin co-treated with jinfukang] results in increased expression of HSPA8 mRNA (PMID 27392435)
- Cisplatin results in increased expression of and results in increased secretion of HSPA8 protein (PMID 26259607)
- HSPA9 protein results in decreased susceptibility to Cisplatin (PMID 21496427)
- Cisplatin promotes the reaction [jinfukang results in increased expression of HSPB1 mRNA] (PMID 27392435)
- HSPB1 protein affects the susceptibility to Cisplatin (PMID 23152886)
- HSPB1 protein affects the susceptibility to [Cisplatin co-treated with Fluorouracil co-treated with Leucovorin] (PMID 19088045)
- jinfukang promotes the reaction [Cisplatin results in increased expression of HSPB1 mRNA] (PMID 27392435)
- [Cisplatin co-treated with jinfukang] results in decreased expression of HSPB6 mRNA (PMID 27392435)
- [Cisplatin co-treated with jinfukang] results in decreased expression of HSPB9 mRNA (PMID 27392435)
- Cisplatin inhibits the reaction [Piroxicam results in increased expression of HSPE1 mRNA] (PMID 21858171)
- HSPE1 protein results in decreased susceptibility to Cisplatin (PMID 16394183)
- [Cisplatin results in decreased susceptibility to Cisplatin] which results in increased expression of HUS1 mRNA (PMID 30871063)
- Cisplatin promotes the reaction [jinfukang results in increased expression of HYAL1 mRNA] (PMID 27392435)
- jinfukang promotes the reaction [Cisplatin results in increased expression of HYAL1 mRNA] (PMID 27392435)
- [Cisplatin co-treated with jinfukang] results in increased expression of HYAL2 mRNA (PMID 27392435)
- [Cisplatin co-treated with jinfukang] results in decreased expression of HYCC2 mRNA (PMID 27392435)
- [Cisplatin co-treated with jinfukang] results in decreased expression of HYDIN mRNA (PMID 27392435)
- [Cisplatin co-treated with jinfukang] results in decreased expression of IBA57 mRNA (PMID 27392435)
- [Cisplatin results in decreased susceptibility to Cisplatin] which results in increased expression of ICAM1 mRNA (PMID 30871063)
- ICAM1 protein affects the susceptibility to Cisplatin (PMID 16217747)
- [Cisplatin co-treated with jinfukang] results in increased expression of ICOSLG mRNA (PMID 27392435)
- [Cisplatin co-treated with jinfukang] results in increased expression of ID1 mRNA (PMID 27392435)
- ID4 protein affects the susceptibility to Cisplatin (PMID 16217747)
- [Cisplatin co-treated with jinfukang] results in increased expression of IDH1 mRNA (PMID 27392435)
- [Cisplatin co-treated with jinfukang] results in increased expression of IDH2 mRNA (PMID 27392435)
- [Cisplatin co-treated with jinfukang] results in increased expression of IDI1 mRNA (PMID 27392435)
- [Cisplatin co-treated with jinfukang] results in decreased expression of IDI2 mRNA (PMID 27392435)
- [Cisplatin co-treated with jinfukang] results in decreased expression of IDI2-AS1 mRNA (PMID 27392435)
- Cisplatin results in increased stability of and results in increased expression of IDI2-AS1 mRNA (PMID 24036268)
- [Cisplatin results in decreased susceptibility to Cisplatin] which results in increased expression of IDO1 mRNA (PMID 30871063)
- [Cisplatin co-treated with jinfukang] results in increased expression of IDUA mRNA (PMID 27392435)
- Tretinoin inhibits the reaction [Cisplatin results in increased expression of IER3 mRNA] (PMID 21532991)
- IER5 protein promotes the reaction [Cisplatin results in increased cleavage of PARP1 protein] (PMID 27186303)
- [Cisplatin co-treated with jinfukang] results in decreased expression of IFI27 mRNA (PMID 27392435)
- [Cisplatin co-treated with jinfukang] results in increased expression of IFI27L1 mRNA (PMID 27392435)
- [Cisplatin co-treated with jinfukang] results in increased expression of IFI30 mRNA (PMID 27392435)
- IFI30 protein affects the susceptibility to Cisplatin (PMID 16217747)
- [Cisplatin co-treated with jinfukang] results in increased expression of IFI35 mRNA (PMID 27392435)
- Cisplatin promotes the reaction [jinfukang results in increased expression of IFI6 mRNA] (PMID 27392435)
- jinfukang promotes the reaction [Cisplatin results in increased expression of IFI6 mRNA] (PMID 27392435)
- [Cisplatin co-treated with jinfukang] results in decreased expression of IFIH1 mRNA (PMID 27392435)
- [Cisplatin co-treated with jinfukang] results in increased expression of IFIT1 mRNA (PMID 27392435)
- [Cisplatin co-treated with jinfukang] results in increased expression of IFIT2 mRNA (PMID 27392435)
- [Cisplatin co-treated with jinfukang] results in increased expression of IFIT3 mRNA (PMID 27392435)
- Folic Acid affects the reaction [Cisplatin affects the expression of IFITM1 mRNA] (PMID 16898872)
- IFITM1 protein affects the susceptibility to Cisplatin (PMID 16217747, 18202764)
- [Cisplatin co-treated with Panobinostat] affects the expression of IFNAR2 mRNA (PMID 21791302)
- [Cisplatin co-treated with Ionomycin co-treated with Tetradecanoylphorbol Acetate] results in decreased expression of IFNG mRNA (PMID 29594315)
- Cisplatin inhibits the reaction [IFNG protein results in increased expression of and results in increased activity of NOS2 protein] (PMID 20959455)
- [Cisplatin results in decreased susceptibility to Cisplatin] which results in increased expression of IFNG mRNA (PMID 30871063)
- [IFNG protein results in increased phosphorylation of STAT1 protein] which results in decreased susceptibility to Cisplatin (PMID 20814891)
- TP63 protein promotes the reaction [Cisplatin inhibits the reaction [IFNG protein results in increased expression of and results in increased activity of NOS2 protein]] (PMID 20959455)
- [Cisplatin co-treated with jinfukang] results in increased expression of IFT27 mRNA (PMID 27392435)
- [Cisplatin co-treated with jinfukang] results in increased expression of IFT46 mRNA (PMID 27392435)
- Cisplatin promotes the reaction [jinfukang results in decreased expression of IFT57 mRNA] (PMID 27392435)
- jinfukang promotes the reaction [Cisplatin results in decreased expression of IFT57 mRNA] (PMID 27392435)
- [Cisplatin co-treated with jinfukang] results in increased expression of IFT70B mRNA (PMID 27392435)
- [Cisplatin co-treated with jinfukang] results in increased expression of IFTAP mRNA (PMID 27392435)
- [Cisplatin co-treated with jinfukang] results in increased expression of IGDCC4 mRNA (PMID 27392435)
- [Cisplatin results in decreased susceptibility to Cisplatin] which results in increased expression of IGF1 mRNA (PMID 30871063)
- IGF1R protein results in decreased susceptibility to Cisplatin (PMID 21442237)
- [Cisplatin co-treated with jinfukang] results in increased expression of IGF2 mRNA (PMID 27392435)
- [Cisplatin results in decreased susceptibility to Cisplatin] which results in increased expression of IGF2 mRNA (PMID 30871063)
- [Cisplatin co-treated with jinfukang] results in decreased expression of IGF2BP1 mRNA (PMID 27392435)
- [Cisplatin co-treated with jinfukang] results in increased expression of IGFBP1 mRNA (PMID 27392435)
- [Cisplatin co-treated with jinfukang] results in decreased expression of IGFBP3 mRNA (PMID 27392435)
- [Cisplatin results in decreased susceptibility to Cisplatin] which results in increased expression of IGFBP4 mRNA (PMID 30871063)
- IGFBP5 protein affects the susceptibility to Cisplatin (PMID 16217747)
- [Cisplatin co-treated with jinfukang] results in increased expression of IGFBP6 mRNA (PMID 27392435)
- [Cisplatin co-treated with jinfukang] results in increased expression of IGFL2 mRNA (PMID 27392435)
- [Cisplatin co-treated with jinfukang] results in increased expression of IGFL3 mRNA (PMID 27392435)
- [Cisplatin co-treated with jinfukang] results in increased expression of IGSF9B mRNA (PMID 27392435)
- IKBKB protein affects the susceptibility to Cisplatin (PMID 21720550)
- [Cisplatin co-treated with jinfukang] results in increased expression of IKBKE mRNA (PMID 27392435)
- [Cisplatin co-treated with jinfukang] results in increased expression of IL10RB-DT mRNA (PMID 27392435)
- Cisplatin promotes the reaction [jinfukang results in decreased expression of IL11 mRNA] (PMID 27392435)
- jinfukang promotes the reaction [Cisplatin results in decreased expression of IL11 mRNA] (PMID 27392435)
- IL13RA1 protein results in decreased susceptibility to Cisplatin (PMID 16734730)
- [Cisplatin co-treated with jinfukang] results in decreased expression of IL17RE mRNA (PMID 27392435)
- [Cisplatin co-treated with Paclitaxel] results in increased expression of IL18 mRNA (PMID 20705681)
- [Cisplatin co-treated with jinfukang] results in decreased expression of IL18BP mRNA (PMID 27392435)
- [Cisplatin co-treated with jinfukang] results in decreased expression of IL18R1 mRNA (PMID 27392435)
- Carbidopa inhibits the reaction [Cisplatin results in increased secretion of IL1B protein] (PMID 34560070)
- Clorgyline inhibits the reaction [Cisplatin results in increased secretion of IL1B protein] (PMID 34560070)
- ginsenoside Rg3 inhibits the reaction [Cisplatin results in increased expression of IL1B protein] (PMID 34423507)
- IL1B promoter polymorphism affects the susceptibility to [Fluorouracil co-treated with Cisplatin] (PMID 16820919)
- kang-lai-te inhibits the reaction [Cisplatin results in increased expression of IL1B protein] (PMID 32918990)
- madecassoside inhibits the reaction [Cisplatin results in increased expression of IL1B mRNA] (PMID 37087747)
- [sarpogrelate co-treated with Carbidopa] inhibits the reaction [Cisplatin results in increased secretion of IL1B protein] (PMID 34560070)
- sarpogrelate inhibits the reaction [Cisplatin results in increased secretion of IL1B protein] (PMID 34560070)
- [Cisplatin co-treated with jinfukang] results in decreased expression of IL1R1 mRNA (PMID 27392435)
- IL1R1 protein affects the susceptibility to Cisplatin (PMID 16217747)
- [Cisplatin co-treated with jinfukang] results in decreased expression of IL1RL1 mRNA (PMID 27392435)
- [Cisplatin co-treated with Ionomycin co-treated with Tetradecanoylphorbol Acetate] results in decreased expression of IL2 mRNA (PMID 29594315)
- [Cisplatin co-treated with jinfukang] results in decreased expression of IL32 mRNA (PMID 27392435)
- [Cisplatin co-treated with Panobinostat] affects the expression of IL3RA mRNA (PMID 21791302)
- Cisplatin inhibits the reaction [[TNF co-treated with IL4] results in increased expression of PDCD1LG2] (PMID 21765211)
- Cisplatin promotes the reaction [[TP73 protein binds to IL4R intron] which results in increased expression of IL4R mRNA] (PMID 14678968, 14678968)
- IL6 promoter polymorphism affects the susceptibility to [Fluorouracil co-treated with Cisplatin] (PMID 16820919)
- IL6 protein results in decreased susceptibility to Cisplatin (PMID 21273582, 7834629)
- madecassoside inhibits the reaction [Cisplatin results in increased expression of IL6 mRNA] (PMID 37087747)
- [Cisplatin results in decreased susceptibility to Cisplatin] which results in increased expression of IL6R mRNA (PMID 30871063)
- IL6R protein results in decreased susceptibility to Cisplatin (PMID 7834629)
- [Cisplatin co-treated with jinfukang] results in decreased expression of IL6ST mRNA (PMID 27392435)
- [Cisplatin co-treated with jinfukang] results in decreased expression of IMMP2L mRNA (PMID 27392435)
- [Cisplatin co-treated with jinfukang] results in increased expression of IMP3 mRNA (PMID 27392435)
- [Cisplatin co-treated with jinfukang] results in decreased expression of IMP4 mRNA (PMID 27392435)
- [Cisplatin co-treated with jinfukang] results in decreased expression of ING3 mRNA (PMID 27392435)
- [Cisplatin co-treated with jinfukang] results in increased expression of ING4 mRNA (PMID 27392435)
- [Cisplatin co-treated with jinfukang] results in increased expression of INKA1 mRNA (PMID 27392435)
- [Cisplatin co-treated with jinfukang] results in decreased expression of INO80B-WBP1 mRNA (PMID 27392435)
- [Cisplatin co-treated with jinfukang] results in decreased expression of INO80D mRNA (PMID 27392435)
- [Cisplatin co-treated with jinfukang] results in decreased expression of INPP4B mRNA (PMID 27392435)
- [Cisplatin co-treated with jinfukang] results in decreased expression of INPP5A mRNA (PMID 27392435)
- Cisplatin affects the reaction [Piroxicam results in decreased expression of INSIG1 mRNA] (PMID 21858171)
- [Cisplatin co-treated with jinfukang] results in increased expression of INSIG1 mRNA (PMID 27392435)
- [Cisplatin co-treated with jinfukang] results in decreased expression of INSL4 mRNA (PMID 27392435)
- [Cisplatin co-treated with jinfukang] results in increased expression of INSYN1 mRNA (PMID 27392435)
